Text mining of the figure suggests these Homo sapiens genes: HNRNPUL2, GMEB2, ZNF277, PGRMC1, BRF2, KRTCAP2, PFDN1, NOC2L, CSTF2, SRSF6, PHC1
Text mining of the figure suggests these Mus musculus genes: Hnrnpul2, Gmeb2, Pgrmc1, Brf2, Krtcap2, Pfdn1, Noc2l, Tubb2b, Cstf2, Srsf6, Phc1

Caption: IPA generates networks based on the Ingenuity Knowledge Base that relies on known biological relationships among genes. Shown are top gene networks for DEGs (a): Neurological Disease, Psychological Disorders and Post Translational Modifications (IPA Score = 51) and ACGs (b): Lipid metabolism, Nucleic acid metabolism, Small Molecular Biochemistry (IPA Score = 51). Red represents molecules that are upregulated in alcohol group or positively correlated with alcohol intake, while green represents those that are downregulated or negatively correlated. Solid lines represent direct interactions while dashed lines represent indirect interactions between molecules.
Paper: Alcohol consumption induces global gene expression changes in VTA dopaminergic neurons. Ketan Marballi, et al. Genes Brain Behav. ;15(3):318-326. PMC4785873, F3
Pathway figure: Alcohol consumption induces global gene expression changes in VTA dopaminergic neurons
